LIMD1 (LIM domains containing 1)
Signalling relations curated in SPIKE. Organism: Homo sapiens.

Interacts with: HIPK3 (Y2H) [PMID 15231748]; RARA [PMID 20133701]